# Cholesterol signalling
Organism: Homo sapiens
Source: CellChatDB v2

Ligand -> receptor pairs (+ joins subunits):
- Cholesterol (made or released through CEL) -> RORA (non-protein signaling; PMID 12467577)
- Cholesterol (made or released through CEL) -> RORC (non-protein signaling)
- Cholesterol (made or released through DHCR24) -> RORA (non-protein signaling; PMID 12467577)
- Cholesterol (made or released through DHCR24) -> RORC (non-protein signaling)
- Cholesterol (made or released through DHCR7) -> RORA (non-protein signaling; PMID 12467577)
- Cholesterol (made or released through DHCR7) -> RORC (non-protein signaling)
- Cholesterol (made or released through LIPA) -> RORA (non-protein signaling; PMID 12467577)
- Cholesterol (made or released through LIPA) -> RORC (non-protein signaling)

Ligand-side genes: CEL (Bile salt-activated lipase); DHCR24 (Delta(24)-sterol reductase); DHCR7 (7-dehydrocholesterol reductase); LIPA (Lysosomal acid lipase/cholesteryl ester hydrolase)
Receptor genes: RORA (Nuclear receptor ROR-alpha); RORC (Nuclear receptor ROR-gamma)